Organism: Homo sapiens
Source: HPMR, locational category of intercellular communication

Members (1140):
- AANAT, ACKR1, ACKR3, ACKR4, ACP6, ACVR1B, ACVR1C, ACVR2A, ACVR2B, ACVRL1, ADAM15, ADAM9, ADCYAP1, ADCYAP1R1, ADGRA1, ADGRA2, ADGRA3, ADGRB1, ADGRB2, ADGRB3, ADGRD1, ADGRD2, ADGRE1, ADGRE3, ADGRE4P, ADGRE5, ADGRF1, ADGRF2P, ADGRF3, ADGRF4, ADGRF5, ADGRG1, ADGRG2, ADGRG3, ADGRG4, ADGRG5, ADGRG6, ADGRG7, ADGRL1, ADGRL2, ADGRL3, ADGRL4, ADGRV1, ADIPOQ, ADIPOR1, ADIPOR2, ADM, ADORA1, ADORA2A, ADORA2B
- ADORA3, ADRA1A, ADRA1B, ADRA1D, ADRA2A, ADRA2B, ADRA2C, ADRB1, ADRB2, ADRB3, AGR2, AGRN, AGRP, AGT, AGTR1, AGTR2, ALK, AMFR, AMH, AMHR2, AMIGO1, ANGPT1, ANXA1, APLN, APLNR, APOE, ARTN, ASGR1, ASGR2, ASIP, ASMT, ATP6AP2, ATRN, AVP, AVPR1A, AVPR1B, AVPR2, AXL, BAMBI, BDKRB1, BDKRB2, BDNF, BEX3, BMP15, BMP2, BMPR1A, BMPR1B, BMPR2, BOC, BRS3
- BUD31, C3, C3AR1, C5, C5AR1, C5AR2, CALCB, CALCRL, CALR, CAMP, CASR, CCK, CCKAR, CCKBR, CCL1, CCL17, CCL19, CCL2, CCL20, CCL25, CCL27, CCL3, CCL5, CCR1, CCR10, CCR2, CCR3, CCR4, CCR5, CCR6, CCR7, CCR8, CCR9, CCRL2, CD151, CD207, CD248, CD27, CD300LB, CD36, CD37, CD3G, CD44, CD47, CD53, CD55, CD63, CD70, CD81, CD82
- CD9, CD93, CDH1, CDON, CELSR1, CELSR2, CELSR3, CGA, CHAT, CHRM1, CHRM2, CHRM3, CHRM4, CHRM5, CLCF1, CLEC10A, CLEC12A, CLEC1B, CLEC2D, CLEC4M, CLEC5A, CMKLR1, CNR1, CNR2, CNTF, CNTFR, CNTN1, CNTNAP1, COL18A1, COL1A1, COL2A1, COL5A3, COLEC12, CORT, CRH, CRHR1, CRHR2, CRLF1, CSF1, CSF1R, CSF2, CSF2RA, CSF2RB, CSF3R, CX3CL1, CX3CR1, CXCL1, CXCL10, CXCL12, CXCL13
- CXCL16, CXCL2, CXCL6, CXCR1, CXCR2, CXCR3, CXCR4, CXCR5, CXCR6, CYP11A1, CYSLTR1, CYSLTR2, DBH, DCC, DDR1, DDR2, DGCR2, DHH, DKK1, DLL4, DRD1, DRD2, DRD3, DRD4, DRD5, DUSP18, EDA, EDA2R, EDAR, EDN1, EDN3, EDNRA, EDNRB, EFNA1, EFNA2, EFNA5, EFNB1, EFNB2, EGF, EGFR, EPHA1, EPHA2, EPHA3, EPHA4, EPHA5, EPHA6, EPHA7, EPHA8, EPHB1, EPHB2
- EPHB3, EPHB4, EPHB6, EPO, EPOR, ERBB2, ERBB3, ERBB4, F2, F2R, F2RL1, F2RL2, F2RL3, FAS, FASLG, FCER2, FCGR3A, FCGR3B, FFAR1, FFAR2, FFAR3, FFAR4, FGF1, FGF2, FGF4, FGFR1, FGFR2, FGFR3, FGFR4, FGFRL1, FLT1, FLT3, FLT3LG, FLT4, FN1, FOLR1, FOLR2, FOLR3, FPR1, FPR2, FPR3, FSHB, FSHR, FZD10, FZD2, FZD3, FZD4, FZD5, FZD6, FZD7
- FZD8, FZD9, GABBR1, GABBR2, GAD1, GAL, GALR1, GALR2, GALR3, GAS6, GCG, GCGR, GDF5, GDNF, GFRA1, GFRA2, GFRA3, GFRA4, GHRH, GHRHR, GHRL, GHSR, GIP, GIPR, GLP1R, GLP2R, GNRH1, GNRHR2, GPBAR1, GPC1, GPER1, GPI, GPR101, GPR107, GPR108, GPR119, GPR132, GPR135, GPR137B, GPR137C, GPR139, GPR141, GPR142, GPR143, GPR146, GPR148, GPR150, GPR151, GPR152, GPR155
- GPR156, GPR160, GPR161, GPR171, GPR173, GPR174, GPR176, GPR18, GPR182, GPR183, GPR19, GPR20, GPR21, GPR22, GPR25, GPR26, GPR27, GPR31, GPR32, GPR34, GPR35, GPR37L1, GPR39, GPR42, GPR45, GPR50, GPR52, GPR55, GPR61, GPR63, GPR65, GPR68, GPR75, GPR78, GPR82, GPR83, GPR84, GPR85, GPR87, GPR88, GPR89A, GPRC5A, GPRC5B, GPRC5C, GPRC5D, GPRC6A, GRM1, GRM2, GRM3, GRM4
- GRM5, GRM6, GRM7, GRM8, GRP, GRPR, GUCA2A, GUCY2C, GUCY2D, GUCY2F, HAS2, HCAR1, HCAR2, HCAR3, HCRT, HCRTR1, HCRTR2, HDC, HEXIM1, HFE, HHIP, HMMR, HPGDS, HRH1, HRH2, HRH3, HRH4, HSPG2, HTR1A, HTR1B, HTR1E, HTR1F, HTR2A, HTR2B, HTR2C, HTR4, HTR5A, HTR6, HTR7, ICAM1, IFNA13, IFNAR1, IFNAR2, IFNG, IFNGR1, IFNGR2, IFNLR1, IGF1, IGF1R, IGF2
- IGF2R, IHH, IL10RA, IL10RB, IL11, IL11RA, IL12A, IL12B, IL12RB1, IL12RB2, IL13, IL13RA1, IL13RA2, IL15, IL15RA, IL17A, IL17RA, IL17RB, IL17RC, IL18, IL18R1, IL18RAP, IL1B, IL1R1, IL1R2, IL1RAPL1, IL1RAPL2, IL1RL1, IL2, IL20RA, IL20RB, IL21, IL21R, IL22, IL22RA1, IL22RA2, IL23A, IL23R, IL25, IL2RA, IL2RB, IL2RG, IL3, IL31, IL31RA, IL3RA, IL4, IL4R, IL6, IL6R
- IL6ST, IL7, IL7R, IL9, IL9R, INHBA, INHBB, INSL3, INSRR, ITGA10, ITGA11, ITGA2B, ITGA3, ITGA4, ITGA5, ITGA6, ITGA7, ITGA8, ITGA9, ITGAD, ITGAE, ITGAL, ITGAM, ITGAV, ITGAX, ITGB1, ITGB1BP1, ITGB2, ITGB3, ITGB4, ITGB5, ITGB6, ITGB7, ITGB8, ITGBL1, IZUMO1, JAG1, JMJD6, KDR, KIR2DL1, KIR2DL2, KIR2DL3, KIR2DL4, KIR2DS1, KIR2DS2, KIR2DS3, KIR2DS4, KIR2DS5, KIR3DL1, KIR3DL2
- KIR3DS1, KISS1, KISS1R, KLRB1, KLRC1, KLRC2, KLRC3, KLRC4, KLRD1, KLRF1, KLRG1, KLRK1, KNG1, KREMEN1, KREMEN2, L1CAM, LAMA1, LAMA5, LAMB1, LANCL1, LAYN, LEP, LEPR, LGR4, LGR5, LGR6, LHB, LHCGR, LIF, LIFR, LILRA1, LILRA3, LILRB1, LILRB2, LILRB3, LILRB4, LILRB5, LINGO1, LINGO2, LINGO3, LINGO4, LIPH, LPAR2, LPAR3, LPAR4, LPAR5, LPAR6, LRP10, LRP11, LRP12
- LRP2, LRP3, LRP5, LRP8, LRRC4B, LRRC4C, LTB4R, LTB4R2, LTBR, LTF, LTK, LY75, LY96, MADCAM1, MAGED1, MAS1, MAS1L, MC1R, MC2R, MC3R, MC4R, MC5R, MCHR1, MCHR2, MDK, MEGF11, MERTK, MET, MGRN1, MLN, MLNR, MRC1, MRC2, MRGPRD, MRGPRE, MRGPRF, MRGPRX1, MRGPRX2, MRGPRX3, MRGPRX4, MST1, MST1R, MTNR1A, MTNR1B, MUSK, NCAM1, NCR1, NCR2, NCR3, NCSTN
- NDP, NECTIN1, NECTIN2, NECTIN3, NECTIN4, NEO1, NGF, NGFR, NMB, NMBR, NMU, NMUR1, NMUR2, NODAL, NOTCH1, NOTCH2, NOTCH3, NOTCH4, NPB, NPBWR1, NPBWR2, NPFF, NPFFR1, NPFFR2, NPPA, NPPB, NPR1, NPR2, NPR3, NPS, NPSR1, NPVF, NPW, NPY, NPY1R, NPY2R, NPY4R, NPY5R, NPY6R, NRG1, NRG2, NRG3, NRP1, NRP2, NRTN, NRXN1, NRXN2, NRXN3, NTF3, NTN1
- NTN3, NTNG1, NTRK1, NTRK2, NTRK3, NTS, NTSR1, NTSR2, NXPH1, OGFR, OMG, OPCML, OPN1LW, OPN1MW, OPN1SW, OPN3, OPN4, OPN5, OPRK1, OPRL1, OPRM1, OR10A4, OR10A5, OR10A7, OR10AD1, OR10G8, OR10G9, OR10H1, OR10H2, OR10H3, OR10H4, OR10J1, OR10J5, OR10Q1, OR10S1, OR10T2, OR10X1, OR10Z1, OR11A1, OR11H6, OR12D2, OR12D3, OR13C3, OR13C4, OR13C5, OR13C9, OR14A16, OR14C36, OR14L1, OR1A1
- OR1A2, OR1D2, OR1D4, OR1E1, OR1E2, OR1F1, OR1F2P, OR1G1, OR1I1, OR1L8, OR1M1, OR1S1, OR1S2, OR2A4, OR2AG1, OR2AP1, OR2B11, OR2B2, OR2C1, OR2C3, OR2D2, OR2D3, OR2F1, OR2H1, OR2H2, OR2M5, OR2S2, OR2T10, OR2T12, OR2T34, OR2T4, OR2W1, OR2Y1, OR3A1, OR3A3, OR4C12, OR4D2, OR4F3, OR4K14, OR4L1, OR4S1, OR4S2, OR4X2, OR51A7, OR51B2, OR51B4, OR51E2, OR51F1, OR51L1, OR51S1
- OR52A1, OR52B2, OR52R1, OR52W1, OR52Z1P, OR56B4, OR5A2, OR5AR1, OR5B21, OR5D18, OR5I1, OR5L1, OR5M3, OR5M8, OR5P2, OR5P3, OR5T2, OR5V1, OR6A2, OR6C6, OR6K6, OR6N1, OR6P1, OR6Q1, OR6T1, OR7A17, OR7A5, OR7C2, OR7D2, OR7D4, OR8B12, OR8B4, OR8B8, OR8H1, OR8I2, OR8K3, OR8K5, OR8U3, OR9G4, OR9I1, OSM, OSMR, OXER1, OXGR1, OXT, OXTR, P2RY1, P2RY10, P2RY11, P2RY12
- P2RY13, P2RY14, P2RY2, P2RY4, P2RY6, P2RY8, PAQR3, PAQR5, PAQR6, PAQR7, PAQR9, PCSK1N, PDGFB, PDGFC, PDGFRA, PDGFRB, PENK, PF4, PLA2R1, PLAU, PLAUR, PLG, PLXNA1, PLXNA2, PLXNA3, PLXNA4, PLXNB1, PLXNB2, PLXNB3, PLXNC1, PLXND1, PMCH, PNOC, PNP, POMC, PRL, PRLH, PRLHR, PRLR, PROC, PROCR, PROK1, PROKR1, PROKR2, PRPH, PRPH2, PSEN1, PSPN, PTAFR, PTCH1
- PTCH2, PTDSS1, PTGDR, PTGDR2, PTGER1, PTGER2, PTGER3, PTGER4, PTGFR, PTGIR, PTGS2, PTH, PTH1R, PTH2R, PTHLH, PTK7, PTN, PTPRA, PTPRD, PTPRE, PTPRF, PTPRG, PTPRH, PTPRJ, PTPRK, PTPRM, PTPRN2, PTPRO, PTPRS, PTPRT, PTPRU, PTPRZ1, PVR, QRFPR, RAMP1, RAMP2, RAMP3, RARRES2, RASSF8, RELL1, RELL2, RELN, RELT, REN, RET, RGMA, RGR, RHO, RLN2, RLN3
- ROBO1, ROBO2, ROBO3, ROBO4, ROM1, ROR1, ROR2, ROS1, RPSA, RRH, RSPO1, RTN4, RTN4R, RXFP1, RXFP2, RXFP3, RXFP4, RYK, S1PR2, S1PR3, S1PR4, S1PR5, SCARB1, SCARF1, SCT, SCTR, SDC1, SDC2, SDC3, SDC4, SELE, SELL, SELP, SELPLG, SEMA3A, SEMA3C, SEMA3E, SEMA3F, SEMA4D, SEMA5A, SEMA7A, SEZ6L2, SHANK1, SHH, SIGMAR1, SLIT1, SLIT2, SMO, SORL1, SORT1
- SST, SSTR1, SSTR2, SSTR3, SSTR4, SSTR5, STAB2, STRA6, SUCNR1, TAAR2, TAAR3P, TAAR5, TAAR6, TAAR8, TAAR9, TAC1, TACR2, TAS1R1, TAS1R2, TAS1R3, TBXA2R, TEK, TF, TFG, TFR2, TFRC, TGFB1, TGFB2, TGFBR1, TGFBR2, TGFBR3, TGM2, TH, THBD, THBS1, TIE1, TLR1, TLR10, TLR2, TLR3, TLR4, TLR5, TLR6, TLR7, TLR8, TLR9, TM4SF1, TM4SF4, TM4SF5, TM7SF3
- TMEFF1, TMEM11, TMEM181, TNF, TNFRSF10A, TNFRSF10B, TNFRSF10C, TNFRSF10D, TNFRSF11A, TNFRSF11B, TNFRSF12A, TNFRSF13B, TNFRSF13C, TNFRSF14, TNFRSF17, TNFRSF18, TNFRSF1A, TNFRSF1B, TNFRSF21, TNFRSF25, TNFRSF4, TNFRSF6B, TNFRSF8, TNFRSF9, TNFSF10, TNFSF11, TNFSF12, TNFSF13, TNFSF13B, TNFSF14, TNFSF15, TNFSF18, TNFSF4, TNFSF8, TNFSF9, TPH1, TPRA1, TRAF2, TRAF3, TRAF5, TREM1, TREM2, TRH, TRHR, TSHB, TSHR, TSPAN1, TSPAN10, TSPAN12, TSPAN13
- TSPAN14, TSPAN15, TSPAN16, TSPAN17, TSPAN18, TSPAN19, TSPAN2, TSPAN31, TSPAN32, TSPAN4, TSPAN5, TSPAN6, TSPAN7, TSPAN8, TSPAN9, TYRO3, ULBP2, UNC5A, UNC5B, UNC5C, UNC5D, UPK1A, UPK1B, UTS2, UTS2R, VCAM1, VEGFA, VEGFC, VIP, VIPR1, VIPR2, VLDLR, WLS, WNT1, WNT4, WNT5A, WNT7A, WNT7B, XCL1, XCR1

Category: extracellular